unm_m488 (ZFIN:ZDB-GENE-070117-466)
Organism: Danio rerio
Type: Gene Ontology causal activity model

Annotated activities:
- ZDB-GENE-070117-466 acts causally upstream of or within ventricular system development [PMID 9007242]
- ZDB-GENE-070117-466 acts causally upstream of or within central nervous system maturation [PMID 9007242]